anthocyanidin acylglucoside and acylsambubioside biosynthesis (MetaCyc pathway)

10 reactions in ModelSEED biochemistry, ordered through shared intermediates.

1. 4-Coumaroyl-CoA + Cyanidin 3-O-glucoside <=> CoA + Cyanidin 3-O-(6-O-p-coumaroyl)glucoside
  R06544, rxn07111; EC 2.3.1.-, 2.3.1.215
2. Caffeoyl-CoA + Cyanidin 3-O-glucoside <=> CoA + Cyanidin 3-(6-p-caffeoyl)glucoside
  R07928, rxn07718; EC 2.3.1.-, 2.3.1.215
3. Caffeoyl-CoA + Pelargonidin 3-glucoside <=> CoA + pelargonidin 3-O-beta-D-caffeoylglucoside
  RXN-7997.c, rxn24551; EC 2.3.1.-
4. 4-Coumaroyl-CoA + Pelargonidin 3-glucoside <=> CoA + H+ + pelargonidin 3-O-beta-D-p-coumaroylglucoside
  RXN-7998.c, rxn24552; EC 2.3.1.-
5. UDP-xylose + Cyanidin 3-O-glucoside <=> UDP + H+ + cyanidin 3-O-[2"-O-(xylosyl)] glucoside
  unnamed reaction, rxn44863; dG'0 -2.3 +/- 0.5 kcal/mol (eQuilibrator)
6. 4-Coumaroyl-CoA + cyanidin 3-O-[2"-O-(xylosyl)] glucoside <=> CoA + H+ + cyanidin 3-O-[2"-O-xylosyl) 6"-O-(p-coumaroyl) glucoside
  unnamed reaction, rxn42077
7. UDP-xylose + Pelargonidin 3-glucoside <=> UDP + H+ + pelargonidin 3-O-[2"-O-(xylosyl)] glucoside
  pelargonidin 3-O-glucoside 2''-Oxylosylltransferase, rxn45815; dG'0 -2.3 +/- 0.5 kcal/mol (eQuilibrator)
8. 4-Coumaroyl-CoA + pelargonidin 3-O-[2"-O-(xylosyl)] glucoside <=> CoA + H+ + pelargonidin 3-O-[2"-O-xylosyl) 6"-O-(p-coumaroyl) glucoside
  anthocyanidin 3-sambubioside acetyltransferase, rxn45254
9. Caffeoyl-CoA + cyanidin 3-O-[2"-O-(xylosyl)] glucoside <=> CoA + H+ + cyanidin 3-O-[2"-O-xylosyl) 6"-O-(caffeoyl) glucoside
  unnamed reaction, rxn43155
10. Caffeoyl-CoA + pelargonidin 3-O-[2"-O-(xylosyl)] glucoside <=> CoA + pelargonidin 3-O-[2"-O-xylosyl) 6"-O-(caffeoyl) glucoside
  anthocyanidin 3-sambubioside acyltransferase, rxn47977

Classes: Anthocyanin Biosynthesis; Metabolic Clusters; Flavonoid Biosynthesis; Phenylpropanoid Derivative Biosynthesis; Secondary Metabolite Biosynthesis